Pathway: malonyl-CoA biosynthesis
Organism: Aliivibrio fischeri (strain ATCC 700601 / ES114) (Vibrio fischeri)

Class: Lipid metabolism

Sub-pathway: malonyl-CoA from acetyl-CoA
Step 1 of 1: Acetyl-coenzyme A carboxylase carboxyl transferase subunit alpha, gene accA (VF_1946), UniProt Q5E3F5, EC 2.1.3.15
  N(6)-carboxybiotinyl-L-lysyl-[protein] + acetyl-CoA = N(6)-biotinyl-L-lysyl-[protein] + malonyl-CoA [RHEA:54728]
  Location: Cytoplasm
  Function: Component of the acetyl coenzyme A carboxylase (ACC) complex. First, biotin carboxylase catalyzes the carboxylation of biotin on its carrier protein (BCCP) and then the CO(2) group is transferred by the carboxyltransferase to acetyl-CoA to form malonyl-CoA.
  Evidence for the pathway: by sequence model
Step 1 of 1: Acetyl-coenzyme A carboxylase carboxyl transferase subunit beta, gene accD (VF_1695), UniProt Q5E456, EC 2.1.3.15
  N(6)-carboxybiotinyl-L-lysyl-[protein] + acetyl-CoA = N(6)-biotinyl-L-lysyl-[protein] + malonyl-CoA [RHEA:54728]
  Cofactors: Zn(2+)
  Location: Cytoplasm
  Evidence for the pathway: by sequence model
